Relations of Homo sapiens LRRC15 in Comparative Toxicogenomics Database, through Pathway Commons
This database curates links between chemicals and genes. Its gene-to-gene pairs are inferred by rule, often only because both genes are linked to the same chemical, so the cited papers may not show a direct effect.

LRRC15 is affected by 17beta-estradiol [PMID 31614463]; 2,2',5,5'-tetrachlorobiphenyl [PMID 36804509]; 2,3,7,8-tetrachlorodibenzodioxine [PMID 22903824]; Aflatoxin B2 alpha [PMID 30157460]; CGP 52608 [PMID 28238834]; Didecyldimethylammonium [PMID 32763356]; Licochalcone B [PMID 33647349]; N(alpha)-methyl-L-tryptophan [PMID 31054353]; S-(1,2-dichlorovinyl)-L-cysteine [PMID 35811015]; aristolochic acid A [PMID 33212167]; benzo[a]pyrene [PMID 27901495]; calcitriol [PMID 26485663]; capecitabine [PMID 36183961]; doxorubicin [PMID 29803840]; ethylparaben [PMID 37690743]; genistein [PMID 20884965, 32186404]; lipopolysaccharide [PMID 35811015]; paracetamol [PMID 26690555]; sodium arsenite [PMID 22714537]; urethane [PMID 28818685]; valproic acid [PMID 23179753, 25979313, 28001369].
LRRC15 is in a complex with RORA.